Reaction: acyl-CoA:2,6-di-O-alpha-D-mannosyl-1-phosphatidyl-1D-myo-inositol acyltransferase
KEGG reaction R11781

Equation
Acyl-CoA + 2,6-Di-O-alpha-D-mannosyl-1-phosphatidyl-1D-myo-inositol <=> CoA + 2-O-(6-O-Acyl-alpha-D-mannosyl)-6-O-alpha-D-mannosyl-1-phosphatidyl-1D-myo-inositol

Compounds
* CoA (C00010, C21H36N7O16P3S)
* Acyl-CoA (C00040, C22H35N7O17P3SR)
* 2,6-Di-O-alpha-D-mannosyl-1-phosphatidyl-1D-myo-inositol (C21607, C23H37O23PR2)
* 2-O-(6-O-Acyl-alpha-D-mannosyl)-6-O-alpha-D-mannosyl-1-phosphatidyl-1D-myo-inositol (C21608, C24H36O24PR3)

Substrate-product pairs
* CoA / Acyl-CoA (RC00004)
* 2,6-Di-O-alpha-D-mannosyl-1-phosphatidyl-1D-myo-inositol / 2-O-(6-O-Acyl-alpha-D-mannosyl)-6-O-alpha-D-mannosyl-1-phosphatidyl-1D-myo-inositol (RC00041)

Enzymes
* phosphatidylinositol dimannoside acyltransferase (EC 2.3.1.265)

Orthologs
* phosphatidylinositol dimannoside acyltransferase (ptfP1, K22311)

Comment
* Same as: R12042
